Purine metabolism in Streptomyces coelicolor A3(2)
Subsystem of Sco-GEM, a genome-scale metabolic model of Streptomyces coelicolor A3(2). It holds 15 reactions and 12 genes.
The model file names no subsystems; reactions are grouped by the subsystem or pathway that their identifiers have in BiGG, VMH, KEGG or MetaCyc, so a group may be only a fragment of its pathway.

1. 2',3'-cyclic-nucleotide phosphodiesterase (AMP) (23PDE7e), EC 3.1.4.16
   2',3'-Cyclic AMP + H2O => 3'-AMP + H+  (extracellular)
   Genes: SC7H2.29 [SCO2015]

2. 2',3'-cyclic-nucleotide phosphodiesterase (GMP) (23PDE9e), EC 3.1.4.16
   2',3'-Cyclic GMP + H2O => 3'-GMP + H+  (extracellular)
   Genes: SC7H2.29 [SCO2015]

3. Adenine phosphoribosyltransferase (ADPT2), EC 2.4.2.7
   5-Amino-4-imidazolecarboxyamide + 5-Phospho-alpha-D-ribose 1-diphosphate => 5-Amino-1-(5-Phospho-D-ribosyl)imidazole-4-carboxamide + Diphosphate  (cytoplasm)
   Genes: SCO1514

4. APS:ATP adenylyltransferase (APATT), EC 2.7.7.53
   Adenosine 5'-phosphosulfate + ATP => 5',5'''-diadenosinetetraphosphate + Sulfate  (cytoplasm)
   Genes: G_SCO1530 [SCO1530]

5. allantoicase (ATAH), EC 3.5.3.4
   Allantoate + H2O <=> (-)-Ureidoglycolate + Urea  (cytoplasm)
   Genes: SCAH10.13 [SCO6248]

6. ureidoglycolate urea-lyase;ureidoglycolate lyase (URGLYUS), EC 4.3.2.3
   (-)-Ureidoglycolate <=> Glyoxylate + Urea  (cytoplasm)
   Genes: G_SCO0346 [SCO0346] or G_SCO2850 [SCO2850]

7. guanosine nucleosidase;guanosine deaminase (GNNUC), EC 3.2.2.1
   Guanosine + H2O => Guanine + D-Ribose  (cytoplasm)
   Genes: SCH63.26 [SCO3779]

8. nucleoside-diphosphate kinase (ATP:IDP) (NDPK9), EC 2.7.4.6
   ATP + IDP <=> ADP + ITP  (cytoplasm)
   Genes: ndk [SCO2612]

9. 5'-nucleotidase (XMP) (NTD10e), EC 3.1.3.5
   H2O + Xanthosine 5'-phosphate <=> Phosphate + Xanthosine  (extracellular)
   Genes: SCD84.19 [SCO4152]

10. 5'-nucleotidase (IMP) (NTD11e), EC 3.1.3.5
   H2O + IMP <=> Inosine + Phosphate  (extracellular)
   Genes: SCD84.19 [SCO4152]

11. 5'-nucleotidase (dAMP) (NTD6e), EC 3.1.3.5
   dAMP + H2O => Deoxyadenosine + Phosphate  (extracellular)
   Genes: SCD84.19 [SCO4152]

12. 5'-nucleotidase (dGMP) (NTD8e), EC 3.1.3.5
   dGMP + H2O => Deoxyguanosine + Phosphate  (extracellular)
   Genes: SCD84.19 [SCO4152]

13. Ureidoglycine aminohydrolase (UGAH), EC 3.5.3.9
   H2O + (S)-Ureidoglycine => Ammonium + (-)-Ureidoglycolate  (cytoplasm)

14. urate:oxygen oxidoreductase (URO), EC 1.7.3.3
   5-Hydroxyisourate + Hydrogen peroxide => H2O + O2 + Urate  (cytoplasm)
   Genes: SCO6211

15. allantoin transport in via proton symport (ALLTNt2r)
   Allantoin [extracellular] + H+ [extracellular] <=> Allantoin [cytoplasm] + H+ [cytoplasm]
   Genes: SC1A6.06 [SCO6417] or SCBAC17A6.33c [SCO7500]